crocetin esters biosynthesis

Organisms with evidence: Crocus sativus, Gardenia jasminoides
Source: MetaCyc

Reaction steps:
1. UDP-α-D-glucose + crocetin => β-D-glucosyl crocetin + UDP (EC 2.4.1.271; RXN-8471)
   enzyme: UDP-glucose:crocetin 8,8'-glucosyltransferase, gene not recorded (protein crocetin glucosyltransferase subunit)
   enzyme: crocetin glucosyltransferase [Gardenia jasminoides], encoded by UGT75L6 (F8WKW0)
   enzyme: crocetin glucosyltransferase [Crocus sativus], encoded by GLT2 (Q6X1C0)
2. UDP-α-D-glucose + β-D-glucosyl crocetin => bis(β-D-glucosyl) crocetin + UDP (EC 2.4.1.271; RXN-8473)
   enzyme: UDP-glucose:crocetin monoglucosyl ester 8,8'-glucosyltransferase, gene not recorded (protein crocetin glucosyltransferase subunit)
   enzyme: β-D-glucosyl crocetin glucosyltransferase [Gardenia jasminoides], encoded by UGT75L6 (F8WKW0)
   enzyme: crocetin monoglucosyl ester glucosyltransferase [Crocus sativus], encoded by GLT2 (Q6X1C0)
3. UDP-α-D-glucose + bis(β-D-glucosyl) crocetin => H+ + β-D-gentiobiosyl β-D-glucosyl crocetin + UDP (EC 2.4.1.330; RXN-8474)
   enzyme: bis(β-D-glucosyl) crocetin 6'-glucosyltransferase [Gardenia jasminoides], encoded by UGT94E5 (F8WKW8)
4. UDP-α-D-glucose + β-D-glucosyl crocetin => H+ + β-D-gentiobiosyl crocetin + UDP (EC 2.4.1.330; RXN-8472)
   enzyme: β-D-glucosyl crocetin 6'- glucosyltransferase [Gardenia jasminoides], encoded by UGT94E5 (F8WKW8)
   follows step 1
5. UDP-α-D-glucose + β-D-gentiobiosyl crocetin => β-D-gentiobiosyl β-D-glucosyl crocetin + UDP (EC 2.4.1.271; RXN-8475)
   enzyme: β-D-gentiobiosyl crocetin glucosyltransferase [Gardenia jasminoides], encoded by UGT75L6 (F8WKW0)
   enzyme: crocetin monogentiobiosyl ester glucosyltransferase [Crocus sativus], encoded by GLT2 (Q6X1C0)
6. UDP-α-D-glucose + β-D-gentiobiosyl β-D-glucosyl crocetin => crocin + UDP + H+ (EC 2.4.1.330; RXN-8476)
   enzyme: β-D-gentiobiosyl β-D-glucosyl crocetin 6'-glucosyltransferase [Gardenia jasminoides], encoded by UGT94E5 (F8WKW8)
   follows step 3

Genes (3): UGT75L6, GLT2, UGT94E5

Identifier: PWY-5398
Synonyms: crocin biosynthesis
Pathway class: Apocarotenoid Biosynthesis
Linked pathways: crocetin -> crocetin biosynthesis
Expected taxonomic range: Rubiaceae; Iridaceae
Expected taxonomic range: Rubiaceae; Iridaceae
References: PMID 16448211, 15605174, 22569263

Summary:
General Background

Saffron is characterized by its color, bitter taste and fragrance. All three attributes of this extremely expensive spice are due in large part to products of the degradation of the carotenoid zeaxanthin. The color is mainly due to a number of carotenoid glycosides derived from crocetin (this pathway). In contrast, picrocrocin is largely responsible for the bitter taste of this spice, whereas safranal is at the main constituent of its aroma (see crocetin biosynthesis). Crocetin is an insoluble aglycone compound, which, through sequential glucosylation, is converted to the soluble crocin. It is this carotenoid dye that gives food a rich golden-yellow hue. Crocetin can be converted by saffron cell suspension cultures into several glycosyl esters, which, in addition to those shown on the pathway diagram, include esters of the rare trisaccharide neapolitanose (O-β-D-glucopyranosyl-(1->2)-O-[β-D-glucopyranosyl-(1->6)]-β-D-glucose) in the compounds crocetin dineapolitanose ester, crocetin neapolitanose gentiobiosyl ester and crocetin neapolitanose glucosyl ester [Cote00a]. Finally, although this pathway only present the most common all-trans compounds, cis isomers have also been identified [PMID 16448211]. In vivo, crocin is the most abundant pigment found in the stigma of saffron and the fruit of Gardenia jasmonoides [PMID 16448211].

Enzymes of the pathway:

Several enzymes have been identified that catalyze the glucosylation of crocetin. The only one, however, that has been cloned is the Crocus sativus crocetin glucosyltransferase [PMID 15605174]. This enzyme was shown to catalyze the glucosylation of crocetin. Although the exact nature of the products formed by this enzyme remain to be unequivocally confirmed, the enzyme was shown to catalyze specifically the glucosylation of crocetin, β-D-glucosyl crocetin and β-D-gentiobiosyl crocetin [PMID 15605174]. It is currently believed that more than one glucosyltransferase catalyze the glucosylation of crocetin [Cote00].

Two UDP-glucose: crocetin glucosyltransferases identified and characterized from cell cultures of Gardenia jasminoides were able to sequentially glucosylate the aglycon crocetin and all the subsequent mono- and diglucosylated intermediates to the final product of the pathway, i.e. crocin. It was demonstrated that the crocetin glucosyltransferase UGT75L6 glucosylated the free carboxyl groups of crocetin and monoglucosylated and gentiobioside intermediates while the crocetin ester glucosyltransferase UGT94E5 catalyzed the β1 to β6 glucosylation of the intermediates generating the corresponding gentio- and digentiobosyl ester of crocetin [PMID 22569263].
